A KEGG ortholog group

## Functional classification
KEGG Orthology (KO) > Not Included in Pathway or Brite > Unclassified: genetic information processing > Transcription

Name of this ortholog: POU domain class 2-associating factor 1
KEGG ortholog K27805
Symbol: POU2AF1

## Genes in model organisms
Homo sapiens (human): POU2AF1
Mus musculus (house mouse): Pou2af1
Rattus norvegicus (rat): Pou2af1
Danio rerio (zebrafish): pou2af1

## Cross-references
GO: 0070974

## References
Strubin M et al. OBF-1, a novel B cell-specific coactivator that stimulates immunoglobulin promoter activity through association with octamer-binding proteins. Cell 80:497-506 (1995) PMID:7859290
